# kre regulon

Organism: Bacillus subtilis 168
Source: SubtiWiki

ComK repressor

Repressed targets (13):
Operon pftA-pftB
  - pftA (BSU_28910), pyruvate transporter
  - pftB (BSU_28900), pyruvate transporter
Operon S477-ykoP
  - S477 (new_1399409_1400187), 5'UTR of ykoP
  - ykoP (BSU_13360), unknown
Operon dhbA-dhbC-dhbE-dhbB-dhbF-ybdZ
  - dhbA (BSU_32000), 2,3-dihydro-2,3-dihydroxybenzoate dehydrogenase
  - dhbC (BSU_31990), isochorismate synthase
  - dhbE (BSU_31980), 2,3-dihydroxybenzoate-AMP ligase (enterobactin synthetase component E)
  - dhbB (BSU_31970), isochorismatase
  - dhbF (BSU_31960), unknown
  - ybdZ (BSU_31959), unknown
Operon ykuN-ykuO-ykuP
  - ykuN (BSU_14150), flavodoxin
  - ykuO (BSU_14160), unknown
  - ykuP (BSU_14170), flavodoxin

Regulator gene: regulator of transcription factor ComK function via modulation of mRNA stability
Function: control of ComK accumulation and of bistable competence gene expression
Locus: BSU_14020
